References for The Mycobacterial Membrane Protein Small (MmpS) Family (TC 8.A.35)
============================================================

Briffotaux, J., W. Huang, X. Wang, and B. Gicquel. (2017). MmpS5/MmpL5 as an efflux pump in Mycobacterium species. Tuberculosis (Edinb) 107: 13-19.
Deshayes, C., H. Bach, D. Euphrasie, R. Attarian, M. Coureuil, W. Sougakoff, F. Laval, Y. Av-Gay, M. Daffé, G. Etienne, and J.M. Reyrat. (2010). MmpS4 promotes glycopeptidolipids biosynthesis and export in Mycobacterium smegmatis. Mol. Microbiol. 78: 989-1003.
Fountain, A.J., N.J.E. Waller, C.Y. Cheung, W. Jowsey, M.T. Chrisp, M. Troll, P.H. Edelstein, G.M. Cook, M.B. McNeil, and L. Ramakrishnan. (2025). Verapamil and its metabolite norverapamil inhibit the MmpS5L5 efflux pump to increase bedaquiline activity. Proc. Natl. Acad. Sci. USA 122: e2426827122.
Gupta, K.R., C.M. Gwin, K.C. Rahlwes, K.J. Biegas, C. Wang, J.H. Park, J. Liu, B.M. Swarts, Y.S. Morita, and E.H. Rego. (2022). An essential periplasmic protein coordinates lipid trafficking and is required for asymmetric polar growth in mycobacteria. Elife 11:. [Epub: Ahead of Print]
Rego, E.H., R.E. Audette, and E.J. Rubin. (2017). Deletion of a mycobacterial divisome factor collapses single-cell phenotypic heterogeneity. Nature 546: 153-157.
Wells, R.M., C.M. Jones, Z. Xi, A. Speer, O. Danilchanka, K.S. Doornbos, P. Sun, F. Wu, C. Tian, and M. Niederweis. (2013). Discovery of a siderophore export system essential for virulence of Mycobacterium tuberculosis. PLoS Pathog 9: e1003120.